Protein complexes predicted from mass spectrometry experiments, hu.MAP 3.0, confidence level 3 of 6 (1 is the highest)
Organism: Homo sapiens

Complex 07680.1: FLNA, MICAL3
Complex 07681.1: PSG9, ZBTB44, CAMK1G
Complex 07682.1: GRM4, CD99L2
Complex 07683.1: ASPRV1, RNASE7
Complex 07684.1: RELL2, RELT
Complex 07685.1: EPHX4, TMTC2, NUS1, B3GNT4, PCDHB8, PCDHB10, PCDHB9, PCDHB3, PCDHB2
Complex 07686.1: CCDC15, CDCA8, RNF187, ZNF761, TRIM44, DACH2, METTL8, DACH1
Complex 07687.1: RASSF3, LITAF, HPCAL4
Complex 07688.1: ZNG1C, SERPINB11, PRSS50
Complex 07689.1: DST, ITPR3
Complex 07690.1: CDH16, FANCL
Complex 07691.1: BHLHE40, CDC25A, CDC25B, HIVEP2, CDC34, TFAP4, PDCD4, EGFLAM, ZNF704, UBE2R2, USP37, RASSF3, STARD8, USP47, MLPH, TRPV6, FBXW11, NUDC, BTRC
Complex 07692.1: MAP1LC3B2, CBR3, CLEC3B, CBR1, AFDN, SAMD9, ANKRD22, STEAP4, ITPKC, C1orf116, GSDMC, COXFA4L3, KLK9, SSUH2
Complex 07693.1: CLGN, LMAN2, SEL1L
Complex 07694.1: LPL, MTRFR, HEMK1
Complex 07695.1: TBL1X, NCOR1, GPS2, ANKRD11, WDR87, TBL1Y, TBL1XR1, SETD5, NCOR2
Complex 07696.1: MT-CO1, COX6C, COX7C
Complex 07697.1: TIMP3, GAS6
Complex 07698.1: SLURP1, SEMA3B, CTU1, LRP11, SDSL
Complex 07699.1: ANKS6, ANKS3, NEK6, ZNF214
Complex 07700.1: MTX3, APOOL, CRACR2B, CARD19, TRAK1
Complex 07701.1: MATN2, P2RX6, SERPINB7, F2, PLG, CFB, AGT, A2M, KNG1, APOC3, APCS, C4BPA, SAA2, ORM2, ITIH2, ITIH1, GPX3, SAA4, UBE2U, CIRSR, GDPD1, PHF11
Complex 07702.1: SMNDC1, SF3B2
Complex 07703.1: SFSWAP, JMJD6, RSRC2, PRPF38A, SCAF11, USP42
Complex 07704.1: SLC25A38, MRAP2, WDR41, ZNRF3, LRP12
Complex 07705.1: NUP98, SEC13, NUP107, NUP43, NUP37, NUP133, SEH1L, AAAS, SPAST
Complex 07706.1: WIZ, CDYL2, XAGE3, ZNF462, EHMT2, ADNP, ZNF644, EHMT1, Q9UEU5
Complex 07707.1: XRCC6, XRCC5, LIG4, WRN
Complex 07708.1: MFSD11, PPM1F, PIGX, DNAJA3, KLK15
Complex 07709.1: MIDEAS, PWWP2A, TRERF1, PHF12, DNTTIP1
Complex 07710.1: EDNRB, GCN1, UNC45A
Complex 07711.1: LAMA3, FBXO2
Complex 07712.1: ILF2, DICER1
Complex 07713.1: ZNF536, ZEB2, CTBP1, ZNF516
Complex 07714.1: MECOM, ZBTB20
Complex 07715.1: HERC2, PRIMPOL, MAP7D2, SPZ1, ZNF286A
Complex 07716.1: HTRA3, SCGB2A2, NOMO2, B4GALNT3, BRINP3, ADAMTS17, NXPE3
Complex 07717.1: RFC3, SKIC2, SKIC3, EME1, DIDO1, GTPBP2, GNL3L
Complex 07718.1: BMPR2, ARMH4
Complex 07719.1: PYCR1, AGBL2, RFLNB, NUDT5
